DDX6: pathway-derived functional interactions
Reactome functional interaction network. Organism: Homo sapiens.

DDX6 acts on [catalysis] LSM1, LSM2, LSM3, LSM4, LSM5, LSM6, LSM7, PATL1.
DDX6 is functionally linked, without direction, to [same complex] DCP1A, DCP1B, DCP2, EDC3, EDC4.